phenylalanine dehydrogenase
Rhea reaction RHEA:21408

Enzyme classification: EC 1.4.1.20, phenylalanine dehydrogenase
Equation: L-phenylalanine + NAD(+) + H2O = 3-phenylpyruvate + NH4(+) + NADH + H(+)
Left side:
- L-phenylalanine [L-phenylalanine zwitterion]: CHEBI:58095; formula C9H11NO2, charge 0; SMILES [NH3+][C@@H](Cc1ccccc1)C(=O)[O-]
- NAD(+) [NAD(1−)]: CHEBI:57540; formula C21H26N7O14P2, charge -1; SMILES NC(=O)c1ccc[n+]([C@@H]2O[C@H](COP(=O)([O-])OP(=O)([O-])OC[C@H]3O[C@@H](n4cnc5c(N)ncnc54)[C@H](O)[C@@H]3O)[C@@H](O)[C@H]2O)c1
- H2O [water]: CHEBI:15377; formula H2O, charge 0; SMILES O
Right side:
- 3-phenylpyruvate [keto-phenylpyruvate]: CHEBI:18005; formula C9H7O3, charge -1; SMILES O=C([O-])C(=O)Cc1ccccc1
- NH4(+) [ammonium]: CHEBI:28938; formula H4N, charge 1; SMILES [NH4+]
- NADH [NADH(2−)]: CHEBI:57945; formula C21H27N7O14P2, charge -2; SMILES NC(=O)C1=CN([C@@H]2O[C@H](COP(=O)([O-])OP(=O)([O-])OC[C@H]3O[C@@H](n4cnc5c(N)ncnc54)[C@H](O)[C@@H]3O)[C@@H](O)[C@H]2O)C=CC1
- H(+) [hydron]: CHEBI:15378; formula H, charge 1; SMILES [H+]
Reaction SMILES (left to right): [NH3+][C@@H](CC1=CC=CC=C1)C(=O)[O-].NC(=O)C1=CC=C[N+]([C@@H]2O[C@H](COP(=O)([O-])OP(=O)([O-])OC[C@H]3O[C@@H](N4C=NC5=C4N=CN=C5N)[C@H](O)[C@@H]3O)[C@@H](O)[C@H]2O)=C1.[H]O[H]>>O=C([O-])C(=O)CC1=CC=CC=C1.[H][N+]([H])([H])[H].NC(=O)C1=CN([C@@H]2O[C@H](COP(=O)([O-])OP(=O)([O-])OC[C@H]3O[C@@H](N4C=NC5=C4N=CN=C5N)[C@H](O)[C@@H]3O)[C@@H](O)[C@H]2O)C=CC1.[H+]
Status: approved, chemically balanced.
Gene Ontology function: GO:0050175 L-phenylalanine dehydrogenase (NAD+) activity
Cross-references: MetaCyc PHENYLALANINE-DEHYDROGENASE-RXN; KEGG R00688
Specific form of: an L-alpha-amino acid + NAD(+) + H2O = a 2-oxocarboxylate + NH4(+) + NADH + H(+) (RHEA:10396)

Enzymes curated in Swiss-Prot (8 proteins, 8 organisms):
- Bacillus thermotolerans (Quasibacillus thermotolerans): QY95_00856, Phenylalanine dehydrogenase (A0A0F5HSE8; experimental)
- Caldalkalibacillus thermarum (strain TA2.A1): CathTA2_2466, Phenylalanine dehydrogenase (F5L9G2; experimental)
- Lysinibacillus sphaericus (Bacillus sphaericus): pdh, Phenylalanine dehydrogenase (P23307; experimental; PMID:2838396)
- Pseudobacillus badius (Bacillus badius): pdh, Phenylalanine dehydrogenase (Q59224; experimental; PMID:29051071)
- Rhodococcus sp: pdh, Phenylalanine dehydrogenase (Q59771; experimental; PMID:10924111, PMID:8206922)
- Thermoactinomyces intermedius: pdh, Phenylalanine dehydrogenase (P22823; experimental; PMID:1880121)
- Rhodococcus jostii (strain RHA1): RHA1_ro01628, Phenylalanine dehydrogenase (Q0SG95; curator inference; PMID:31478186)
- Sporosarcina ureae: pdh, Phenylalanine dehydrogenase (P97014; by similarity)

Literature: PMID:10924111, PMID:10029526
